Curated chemical-gene interactions, Comparative Toxicogenomics Database
Organism: Homo sapiens

Interactions in context:
- CYP3A4 protein results in increased metabolism of the compound (PMID 18846481)

Compound: Nordazepam (MeSH D003708)
